Plot of top 3 KEGG pathways using cnetplot function
Family-Based GWAS of Cognitive Endophenotypes Reveals Genetic Architecture of Memory and Executive Function in Alzheimer’s Disease. Kesheng Wang, et al. Curr Issues Mol Biol. 2026 May;48(5). PMC13204772, F4

Plot of top 3 KEGG pathways using cnetplot function. Nodes represent genes (gray) and enriched pathways (orange), with edges indicating gene–pathway relationships

Candidate Homo sapiens genes, from OCR of the figure and alias matching: NRG3, NRG1, NUP85, TUBA8, TOMM40, GNAI2, LPAR1
